Reaction: hACE2 [side 1] + SARS-CoV-2 pseudovirus [side 2] = hACE2 [side 2] + SARS-CoV-2 pseudovirus [side 1]
Mass and charge balanced. Transport between compartments.
Compounds:
- hACE2 (MNXM1137287; sabiorkM:31617)
- SARS-CoV-2 pseudovirus (MNXM1137293; sabiorkM:31623)

The same reaction in each source database:
- SABIO-RK: hACE2 [inside] + SARS-CoV-2 pseudovirus [outside] <=> hACE2 [outside] + SARS-CoV-2 pseudovirus [inside]

Names: 15503; angiotensin-converting enzyme 2
EC numbers: 3.4.17.23 (angiotensin-converting enzyme 2)
Source identifiers: SABIO-RK 15503#2
MetaNetX MNXR194938
